Possible Homo sapiens genes, matched automatically to the figure's text: CTNNB1, BCL2, BAX

Caption: Signaling pathways in wear debris-activated osteoblasts. Wear particle internalization results in activation of several signaling pathways in osteoblasts. The activation of the MAPK and NF-κB signaling pathway up-regulates inflammatory cytokine and chemokine production, which favors chronic inflammation, while down-regulating collagen synthesis. MAPK activation disturbs osteoblastic RANKL/OPG balance and increases MMP production. Osteoclastogenesis is therefore increased while remodeling of the extracellular matrix deposition is inhibited. Wear particles also inhibit the WNT and BMP signaling pathway which mainly contributes to osteoblast differentiation. This ultimately results in decreased bone formation and increased bone resorption. BMP, bone morphogenetic protein; RANKL, receptor activator of nuclear factor kappa-B ligand; OPG, osteoprotegerin; ERK, extracellular signal-regulated kinase; JNK, Jun N-terminal kinase; MMPs, matrix metalloproteinases; NF-κB, nuclear factor-kappa B; Bax, BCL2-associated X protein; Bcl, B cell Leukemia/Lymphoma 2 apoptosis regulator.
Paper: The Effects of Biomaterial Implant Wear Debris on Osteoblasts. Li Zhang, et al. Front Cell Dev Biol. 2020;8:352. PMC7283386, F2
Pathway figure: Signaling pathways in wear debris-activated osteoblasts
